# Ppp3cc-Ppp3r2 complex
Organism: Mus musculus
Source: CORUM 5.0

Subunits:
1. Ppp3cc
2. Ppp3r2